Receptor: SLC16A4
Organism: Homo sapiens
Protein name: Probable monocarboxylate transporter 5

Ligands in cell-cell communication lists:
- HLA-E (HLA class I histocompatibility antigen, alpha chain E): listed by LRdb, OmniPath ligrecextra, Ramilowski 2015, iTALK; putative
- C1orf200: listed by Ramilowski 2015, iTALK; putative
- PIK3CD-AS1 (Putative uncharacterized protein PIK3CD-AS1): listed by LRdb, OmniPath ligrecextra